Candidate Homo sapiens genes, from OCR of the figure and alias matching: NRP1, ACE2, NLRP3, MTOR, ZEB1, AXL

Caption: The illustration shows the suggested role of SARS-CoV-2 in EMT induced by ROS in cancer cells. SARS-CoV-2 can use ACE2 and NRP-1 as entry receptors. SARS-CoV-2 can directly lead to mitochondrial dysfunction. Mitochondrial dysfunction leads to ROS induction. Glycolysis induced by hypoxia contributed to ROS induction. Moreover, hypoxia induced by SARS-CoV-2 leads to HIF-1α and NLRP3 stimulation. NLRP3 contributes to mitochondrial dysfunction IL-1β, and IL-18 maturation. SARS-CoV-2 Spike protein by binding to the Eph receptor, stimulates the ERK/Snail/EMT signaling pathway. ROS stimulates the downstream signaling pathways including PI3K/AKT/mTOR, PI3K/AKT/NF-κB, and HIF-1α. All these signaling pathways cause the induction of expression of Snail, Twist, AXL, ZEB1, 2, and glycolytic enzymes, leading to EMT induction, chemo-resistance, and tumor metastasis
Paper: Reactive oxygen species induced by SARS-CoV-2 infection can induce EMT in solid tumors: Potential role of COVID-19 in chemo-resistance and metastasis. Melina Moulaeian, et al. Heliyon. 2024 Nov 30;10(22). PMC11609686, F1
Pathway figure: Illustration shows the suggested role of SARS-CoV-2 in EMT induced by ROS in cancer cells
